hypothetical protein (PA2722)

Organism: Pseudomonas aeruginosa PAO1
Location: Unknown
General function: metabolic process
Specific function: carbon-sulfur lyase activity

Gene Ontology
Function: carbon-sulfur lyase activity
Process: metabolic process